Triflusulfuron-methyl: biotransformation pathway (enviPath, EAWAG-SOIL)

Triflusulfuron-methyl is significantly degraded in soil by both chemical and biological processes. In sterile soil, degradation mainly occurs by hydrolysis of the sulfonylurea bridge to give IN-D8526 = triazine amin (50% after 6 months) and IN-W6725 = methyl saccharin (75-80% beyond 1 month) resulting from cyclisation of postulated transient methyl sulphonamide. In viable soil, degradation of trisulfuron-methyl is faster. Degradation still involves cleavage of the sulfonylurea bridge to give IN-D8526 (max. 55.2% after 21 d) and IN-W6725 (max. 83.7% after 29d) but these metabolites are further degraded. IN-D8526 undergoes N-demethylation to give IN-E7710 = N-desmethyl triazine amine (max. 34.1% after 90 d, slow decline observed) and then IN-M7222 = N,N-bis-desmethyl amine (max. 10.9% after 14 d, no clear decline observed). No significant metabolites are derived from IN-W6725. Bound residue is the main final degradation product (48.8% for the ester carbonyl moiety and 46% for the triazine moiety after 90 d). Mineralisation is moderate for the ester carbonyl moiety (17.5% after 90 d) and negligible for the triazine moiety (3.6% after 368 d).